Citric Acid
Rattus norvegicus, Comparative Toxicogenomics Database, MeSH D019343

Interactions in context:
- [COL2A1 protein co-treated with Freund's Adjuvant] results in increased abundance of Citric Acid (PMID 24709313)
- Dexamethasone inhibits the reaction [[COL2A1 protein co-treated with Freund's Adjuvant] results in increased abundance of Citric Acid] (PMID 24709313)
- [geniposide co-treated with phellodendrine co-treated with magnoflorine co-treated with Chlorogenic Acid co-treated with crocin co-treated with Flavonoids co-treated with Berberine Alkaloids] inhibits the reaction [[COL2A1 protein co-treated with Freund's Adjuvant] results in increased abundance of Citric Acid] (PMID 24709313)
- huang-lien-chieh-tu-tang inhibits the reaction [[COL2A1 protein co-treated with Freund's Adjuvant] results in increased abundance of Citric Acid] (PMID 24709313)
- [Citric Acid co-treated with Silver analog] results in decreased expression of DLG4 protein (PMID 25447321)
- [Silver analog co-treated with Citric Acid] results in increased expression of MT1A mRNA (PMID 25194297)
- Lithium inhibits the reaction [SLC13A2 protein results in increased uptake of Citric Acid] (PMID 12826022)
- SLC13A2 protein results in increased uptake of Citric Acid (PMID 12826022)
- [Citric Acid co-treated with Silver analog] results in decreased expression of SYN1 protein (PMID 25447321)
- [Citric Acid co-treated with Silver analog] results in decreased expression of SYP protein (PMID 25447321)

Effects on cell and tissue processes:
- [ammonium 2,3,3,3-tetrafluoro-2-(heptafluoropropoxy)-propanoate affects carboxylic acid metabolic process] which results in increased abundance of Citric Acid, in Liver (PMID 38583503)
- [Carticaine affects carboxylic acid metabolic process] which results in decreased abundance of Citric Acid, in Schwann Cells, Cell Line, Transformed (PMID 39580065)
- [Lidocaine affects carboxylic acid metabolic process] which results in decreased abundance of Citric Acid, in Schwann Cells, Cell Line, Transformed (PMID 39580065)
- [5-hydroxypyrazinoic acid affects citrate metabolic process] which results in increased abundance of Citric Acid, in Serum (PMID 28425350)
- [Acrylamide affects citrate metabolic process] which results in decreased abundance of Citric Acid, in Serum (PMID 29658313)
- [Clay affects citrate metabolic process] which results in increased abundance of Citric Acid, in Serum (PMID 34517062)
- [colistinmethanesulfonic acid affects citrate metabolic process] which results in decreased abundance of Citric Acid, in Kidney (PMID 35189178)
- [colistinmethanesulfonic acid affects citrate metabolic process] which results in increased abundance of Citric Acid, in Liver (PMID 35189178)
- [Pyrazinamide affects citrate metabolic process] which results in increased abundance of Citric Acid, in Serum (PMID 28425350)
- [pyrazinoic acid affects citrate metabolic process] which results in increased abundance of Citric Acid, in Serum (PMID 28425350)
- [Triiodothyronine affects citrate metabolic process] which results in increased abundance of Citric Acid, in Plasma (PMID 1153425)
- [Chlorpyrifos affects metabolic process] which results in decreased abundance of Citric Acid, in Plasma (PMID 32179266)
- Plant Extracts inhibits the reaction [[Sodium Fluoride affects metabolic process] which results in decreased abundance of Citric Acid], in Serum (PMID 34089294)
- [Sodium Fluoride affects metabolic process] which results in decreased abundance of Citric Acid, in Serum (PMID 34089294)
- Citric Acid results in increased negative regulation of cell population proliferation, in Lymphocytes, Cells, Cultured (PMID 30019796)
- [oxyphylla A affects tricarboxylic acid cycle] which results in increased abundance of Citric Acid, in PC12 Cells (PMID 39233265)
- [Indomethacin affects tricarboxylic acid metabolic process] which results in decreased abundance of Citric Acid, in Urine (PMID 36868495)
- [Indomethacin affects tricarboxylic acid metabolic process] which results in increased abundance of Citric Acid, in Kidney (PMID 36868495)
